LIF signaling pathway ( LIF signaling(JAK1 JAK2 STAT3) )

Organism: Homo sapiens
Source: INOH (Pathway Commons 12) IEV_0002262; GO: leukemia inhibitory factor signaling pathway (GO:0048861)

References, PMID: 10232991, 16480448, 10857556

Steps in order:

(1) Binding
Inputs: gp130 [plasma membrane (integral to plasma membrane)] + LIF [extracellular] + LIFR beta [plasma membrane (integral to plasma membrane)]
Outputs: JAK1:LIFR:JAK2:LIF [plasma membrane]
Where:
  gp130: any of IL6ST
  LIF: any of LIF
  LIFR beta: any of IL6ST, LIFR
  JAK1:LIFR:JAK2:LIF = complex of JAK1:LIFR:JAK2 {form 6}, LIF
  JAK1:LIFR:JAK2 {form 6} = complex of JAK2, JAK1, LIFR, JAK1, JAK2
  JAK2: any of JAK2
  JAK1: any of JAK1
  LIFR = complex of LIFR beta, gp130
References, PMID: 10857556, 12487370
Followed by: step 2

(2) Autophosphorylation
Inputs: JAK1 [plasma membrane (extrinsic to internal side of plasma membrane)] + JAK2 [plasma membrane (extrinsic to internal side of plasma membrane)] + JAK2 [extrinsic component of cytoplasmic side of plasma membrane] + JAK1 [extrinsic component of cytoplasmic side of plasma membrane]
Outputs: JAK2_p {phosphorylated} [extrinsic component of cytoplasmic side of plasma membrane] + JAK1_p {phosphorylated} [extrinsic component of cytoplasmic side of plasma membrane]
Where:
  JAK2_p: any of JAK2
  JAK1_p: any of JAK1
References, PMID: 12040185, 10857556, 9287210, 15561601
Followed by: step 3

(3) Phosphorylation reaction
Inputs: gp130 + gp130
Outputs: gp130_p {phosphorylated at 274, phosphorylated at 262, phosphorylated at 173, phosphorylated at 126}
Location: plasma membrane (integral to plasma membrane)
Catalysed by: JAK1_p {phosphorylated} [extrinsic component of cytoplasmic side of plasma membrane] | JAK2_p {phosphorylated} [plasma membrane (extrinsic to internal side of plasma membrane)] | JAK2_p {phosphorylated} [extrinsic component of cytoplasmic side of plasma membrane] | JAK1_p {phosphorylated} [plasma membrane (extrinsic to internal side of plasma membrane)]
Where:
  gp130_p: any of IL6ST
References, PMID: 10857556, 9351438, 15541651
Followed by: step 4

(4) Binding
Inputs: STAT3 [cytosol] + gp130_p {phosphorylated at 274, phosphorylated at 262, phosphorylated at 173, phosphorylated at 126} [plasma membrane (integral to plasma membrane)] + gp130_p {phosphorylated at 274, phosphorylated at 262, phosphorylated at 173, phosphorylated at 126} [plasma membrane (integral to plasma membrane)]
Outputs: JAK1:LIFR:JAK2:STAT3 {form 2} [plasma membrane]
Where:
  STAT3: any of STAT3
  JAK1:LIFR:JAK2:STAT3 {form 2} = complex of LIFR_p {form 1}, JAK1_p {phosphorylated}, JAK1_p {phosphorylated}, JAK2_p {phosphorylated}, STAT3, JAK2_p {phosphorylated}, LIFR_p {form 2}
  LIFR_p {form 1} = complex of gp130_p {phosphorylated at 274, phosphorylated at 262, phosphorylated at 173, phosphorylated at 126}, LIFR beta
  LIFR_p {form 2} = complex of gp130_p {phosphorylated at 262, phosphorylated at 126, phosphorylated at 173, phosphorylated at 274}, LIFR beta
References, PMID: 10857556
Followed by: step 5

(5) Phosphorylation
Inputs: STAT3 [extrinsic component of cytoplasmic side of plasma membrane] + STAT3 [plasma membrane (extrinsic to internal side of plasma membrane)]
Outputs: STAT3_p {phosphorylated at 705} [extrinsic component of cytoplasmic side of plasma membrane]
Catalysed by: JAK2_p {phosphorylated} [extrinsic component of cytoplasmic side of plasma membrane] | JAK1_p {phosphorylated} [plasma membrane (extrinsic to internal side of plasma membrane)] | JAK1_p {phosphorylated} [extrinsic component of cytoplasmic side of plasma membrane] | JAK2_p {phosphorylated} [plasma membrane (extrinsic to internal side of plasma membrane)]
Where:
  STAT3_p: any of STAT3
References, PMID: 10857556, 9351438
Followed by: step 6

(6) Dissociation
Inputs: JAK1:LIFR:JAK2:STAT3 {form 1} [plasma membrane] + JAK1:LIFR:JAK2:STAT3 {form 1} [plasma membrane]
Outputs: JAK1:LIFR:JAK2 {form 1} [plasma membrane] + STAT3_p {phosphorylated at 705} [cytosol] + JAK1:LIFR:JAK2 {form 1} [plasma membrane]
Where:
  JAK1:LIFR:JAK2:STAT3 {form 1} = complex of JAK1_p {phosphorylated}, STAT3_p {phosphorylated at 705}, JAK2_p {phosphorylated}, LIFR_p {form 1}
  JAK1:LIFR:JAK2 {form 1} = complex of LIFR_p {form 1}, JAK2_p {phosphorylated}, JAK1_p {phosphorylated}
References, PMID: 10857556
Followed by: step 7

(7) Binding
Inputs: STAT3_p {phosphorylated at 705} + STAT3_p {phosphorylated at 705}
Outputs: STAT3 homodimer
Location: cytosol
Where:
  STAT3 homodimer = complex of STAT3_p {phosphorylated at 705}, STAT3_p {phosphorylated at 705}
References, PMID: 12040185
Followed by: step 8

(8) Translocation
Inputs: STAT3 homodimer [cytosol]
Outputs: STAT3 homodimer [nucleus]
References, PMID: 12040185
Followed by: step 11, step 12, step 9

(9) Binding
Inputs: Smad1:Smad4 + STAT3 homodimer + p300/CBP
Outputs: STAT3:p300:Smad1:Smad4
Location: nucleus
Where:
  Smad1:Smad4 = complex of Smad1_p {phosphorylated}, Smad4
  Smad1_p: any of SMAD1
  Smad4: any of SMAD4
  p300/CBP: any of EP300, CREBBP
  STAT3:p300:Smad1:Smad4 = complex of Smad1:Smad4, p300/CBP, STAT3 homodimer
References, PMID: 10232991
Followed by: step 10

(10) Binding
Inputs: STAT3:p300:Smad1:Smad4 [nucleus] + GFAP promoter (IGS_0000029) (DNA) [chromatin]
Outputs: STAT3:p300:Smad1:Smad4:GFAP [nucleus]
Where:
  STAT3:p300:Smad1:Smad4:GFAP = complex of STAT3:p300:Smad1:Smad4, LIF and BMP2 target gene
  LIF and BMP2 target gene = complex of coding region of LIF and BMP2 target gene (IMR_0100839), GFAP promoter (IGS_0000029) (DNA)
References, PMID: 10232991

(11) Binding
Inputs: SIE (IGS_0000019) (DNA) [chromatin] + STAT3 homodimer [nucleus]
Outputs: STAT3 homodimer:SIE [nucleus]
Where:
  STAT3 homodimer:SIE = complex of STAT3 homodimer, SIE (IGS_0000019) (DNA)
References, PMID: 12040185

(12) Binding
Inputs: STAT3 homodimer [nucleus] + GAS (IGS_0000018) (DNA) [chromatin]
Outputs: STAT3 homodimer:GAS [nucleus]
Where:
  STAT3 homodimer:GAS = complex of GAS (IGS_0000018) (DNA), STAT3 homodimer
References, PMID: 12040185

Genes (14): CREBBP, EP300, IGS_0000018, IGS_0000019, IGS_0000029, IL6ST, IMR_0100839, JAK1, JAK2, LIF, LIFR, SMAD1, SMAD4, STAT3